EC 2.7.1.28: triokinase (BRENDA)
Reaction: ATP + D-glyceraldehyde = ADP + D-glyceraldehyde 3-phosphate
Class: Transferases > Transferring phosphorus-containing groups > Phosphotransferases with an alcohol group as acceptor
Synonyms: D-triokinase, kinase, trio (phosphorylating), triose kinase
KEGG pathways: Fructose and mannose metabolism; Glycerolipid metabolism; Methane metabolism; Microbial metabolism in diverse environments
MetaCyc pathways: formaldehyde assimilation III (dihydroxyacetone cycle); glycerol degradation II; sucrose degradation V (sucrose alpha-glucosidase)
BRENDA pathways: degradation of sugar alcohols

Protein:
- Cavia porcellus, Rattus norvegicus [Hers 1953, Sillero 1969, Frandsen 1971, Werman 1995, Coyle 2003]
- caloric restricted young (3 months) and old (30 months) male C57BL/6J mice; Mus musculus [Hagopian 2005]
- TKFC (Q3LXA3); Homo sapiens [Rodrigues 2014]
- TKFC (Q3LXA3) (bifunctional triokinase/FMN cyclase); Homo sapiens [Wortmann 2020, Liu 2020, Rodrigues 2019]
- Tkfc (Q8VC30) (bifunctional triokinase/FMN cyclase); Mus musculus, Mus musculus C57BL/6J [Liu 2020]

Natural substrates and products:
- ATP + D-glyceraldehyde -> ADP + D-glyceraldehyde 3-phosphate; Homo sapiens, Mus musculus, Mus musculus C57BL/6J [Rodrigues 2014, Wortmann 2020, Liu 2020, Rodrigues 2019]
- ATP + D-glyceraldehyde -> ADP + D-glyceraldehyde-3-phosphate; Cavia porcellus [Hers 1953]
- ATP + D-glyceraldehyde -> ADP + D-glyceraldehyde-3-phosphate (enzyme of Hers' pathway for fructose metabolism, main pathway for D-glyceraldehyde metabolism in liver); Rattus norvegicus [Sillero 1969]
- ATP + dihydroxyacetone -> ADP + dihydroxyacetone phosphate; Homo sapiens [Rodrigues 2014]

Substrates and products:
- no activity with glycolaldehyde and glycerol; Homo sapiens [Rodrigues 2014]
- ATP + D-glyceraldehyde -> ADP + D-glyceraldehyde 3-phosphate; Rattus norvegicus [Frandsen 1971]
- ATP + D-glyceraldehyde -> ADP + D-glyceraldehyde-3-phosphate; Rattus norvegicus [Frandsen 1971]
- ATP + dihydroxyacetone -> ADP + dihydroxyacetone phosphate; Cavia porcellus [Hers 1953]
- ATP + dihydroxyacetone -> ADP + dihydroxyacetone phosphate (2.5fold higher activity than with D-glyceraldehyde); Rattus norvegicus [Frandsen 1971]
- ATP + glyceraldehyde -> ADP + D-glyceraldehyde-3-phosphate; Rattus norvegicus [Sillero 1969]
- ATP + glyceraldehyde -> ADP + D-glyceraldehyde-3-phosphate (D-glyceraldehyde and DL-glyceraldehyde); Cavia porcellus [Hers 1953]
- GTP + D-glyceraldehyde -> GDP + D-glyceraldehyde-3-phosphate (10% of the activity with ATP); Cavia porcellus [Hers 1953]
- ITP + D-glyceraldehyde -> IDP + D-glyceraldehyde-3-phosphate (14% of the activity with ATP); Cavia porcellus [Hers 1953]

Metals and ions:
- Mg2+ (required in equimolar concentration with ATP); Rattus norvegicus [Frandsen 1971]
- Mn2+ (required); Homo sapiens [Rodrigues 2014]

Inhibitors (-):
- not inhibited by Zn2+; Rattus norvegicus [Coyle 2003]
- ADP (free ADP, 0.5 mM, 50% inhibition, competitive to MgATP2-, noncompetitive to D-glyceraldehyde); Rattus norvegicus [Frandsen 1971]
- ATP (free ATP, 1.5 mM, 50% inhibition, competitive to MgATP2-, noncompetitive to D-glyceraldehyde); Rattus norvegicus [Frandsen 1971]
- MgADP- (free, competitive to MgATP2-, noncompetitive to D-glyceraldehyde); Rattus norvegicus [Frandsen 1971]

Ki:
- 0.38 mM for ATP (pH 7.5, 23-24°C); Rattus norvegicus [Frandsen 1971]
- 1.1 mM for ADP (pH 7.5, 23-24°C); Rattus norvegicus [Frandsen 1971]

KM:
- 0.00574 mM for ATP (mutant enzyme S446A, with dihydroxyacetone as cosubstrate, at pH 7.5 and 37°C); Homo sapiens [Rodrigues 2014]
- 0.006 mM for dihydroxyacetone (pH 7.5, 23-24°C, at 2 mM ATPMg2-); Rattus norvegicus [Frandsen 1971]
- 0.0071 mM for D-glyceraldehyde (mutant enzyme S446A, at pH 7.5 and 37°C); Homo sapiens [Rodrigues 2014]
- 0.008 mM for D-glyceraldehyde (pH 7.5, 23-24°C, cosubstrate 1.0 mM MgATP2-); Rattus norvegicus [Frandsen 1971]
- 0.0099 mM for dihydroxyacetone (mutant enzyme S446A, at pH 7.5 and 37°C); Homo sapiens [Rodrigues 2014]
- 0.01 mM for glyceraldehyde (pH 7.0, 22°C); Rattus norvegicus [Sillero 1969]
- 0.012 mM for D-glyceraldehyde (pH 7.5, 23-24°C, cosubstrate 0.5 mM MgATP2-); Rattus norvegicus [Frandsen 1971]
- 0.0137 mM for D-glyceraldehyde (mutant enzyme T112A, at pH 7.5 and 37°C); Homo sapiens [Rodrigues 2014]
- 0.015 mM for D-glyceraldehyde (mutant enzyme K204A, at pH 7.5 and 37°C); Homo sapiens [Rodrigues 2014]
- 0.0155 mM for dihydroxyacetone (wild type enzyme, at pH 7.5 and 37°C); Homo sapiens [Rodrigues 2014]
- 0.0162 mM for D-glyceraldehyde (mutant enzyme C404A, at pH 7.5 and 37°C); Homo sapiens [Rodrigues 2014]
- 0.0181 mM for D-glyceraldehyde (wild type enzyme, at pH 7.5 and 37°C); Homo sapiens [Rodrigues 2014]
- 0.019 mM for D-glyceraldehyde (pH 7.5, 23-24°C, cosubstrate 2.0 mM MgATP2-); Rattus norvegicus [Frandsen 1971]
- 0.0191 mM for dihydroxyacetone (mutant enzyme C404A, at pH 7.5 and 37°C); Homo sapiens [Rodrigues 2014]
- 0.0252 mM for dihydroxyacetone (mutant enzyme K204A, at pH 7.5 and 37°C); Homo sapiens [Rodrigues 2014]
- 0.0352 mM for ATP (mutant enzyme S446A, with D-glyceraldehyde as cosubstrate, at pH 7.5 and 37°C); Homo sapiens [Rodrigues 2014]
- 0.0432 mM for ATP (wild type enzyme, with dihydroxyacetone as cosubstrate, at pH 7.5 and 37°C); Homo sapiens [Rodrigues 2014]
- 0.0624 mM for ATP (wild type enzyme, with D-glyceraldehyde as cosubstrate, at pH 7.5 and 37°C); Homo sapiens [Rodrigues 2014]
- 0.0637 mM for ATP (mutant enzyme K204A, with dihydroxyacetone as cosubstrate, at pH 7.5 and 37°C); Homo sapiens [Rodrigues 2014]
- 0.0663 mM for dihydroxyacetone (mutant enzyme T112A, at pH 7.5 and 37°C); Homo sapiens [Rodrigues 2014]
- 0.0696 mM for ATP (mutant enzyme K204A, with D-glyceraldehyde as cosubstrate, at pH 7.5 and 37°C); Homo sapiens [Rodrigues 2014]
- 0.0806 mM for ATP (mutant enzyme T112A, with dihydroxyacetone as cosubstrate, at pH 7.5 and 37°C); Homo sapiens [Rodrigues 2014]
- 0.0853 mM for ATP (mutant enzyme T112A, with D-glyceraldehyde as cosubstrate, at pH 7.5 and 37°C); Homo sapiens [Rodrigues 2014]
- 0.0996 mM for ATP (mutant enzyme C404A, with dihydroxyacetone as cosubstrate, at pH 7.5 and 37°C); Homo sapiens [Rodrigues 2014]
- 0.16 mM for ATP (ATP in form of MgATP2-); Rattus norvegicus [Frandsen 1971]
- 0.16 mM for ATP (pH 7.5, 23-24°C, 11.2 mM free Mg2+); Rattus norvegicus [Frandsen 1971]
- 0.183 mM for ATP (mutant enzyme C404A, with D-glyceraldehyde as cosubstrate,at pH 7.5 and 37°C); Homo sapiens [Rodrigues 2014]
- 0.2 mM for ATP (ATP in form of MgATP2-); Rattus norvegicus [Frandsen 1971]
- 0.2 mM for ATP (pH 7.5, 23-24°C, 1.11 mM free Mg2+); Rattus norvegicus [Frandsen 1971]
- 0.24 mM for ATP (ATP in form of MgATP2-); Rattus norvegicus [Frandsen 1971]
- 0.24 mM for ATP (pH 7.5, 23-24°C, 0.34 mM free Mg2+); Rattus norvegicus [Frandsen 1971]

kcat:
- 0.13 s-1 for dihydroxyacetone (mutant enzyme S446A, at pH 7.5 and 37°C); Homo sapiens [Rodrigues 2014]
- 0.15 s-1 for ATP (mutant enzyme S446A, with dihydroxyacetone as cosubstrate, at pH 7.5 and 37°C); Homo sapiens [Rodrigues 2014]
- 0.16 s-1 for ATP (mutant enzyme T112A, with D-glyceraldehyde as cosubstrate, at pH 7.5 and 37°C); Homo sapiens [Rodrigues 2014]
- 0.16 s-1 for D-glyceraldehyde (mutant enzyme T112A, at pH 7.5 and 37°C); Homo sapiens [Rodrigues 2014]
- 0.5 s-1 for ATP (mutant enzyme T112A, with dihydroxyacetone as cosubstrate, at pH 7.5 and 37°C); Homo sapiens [Rodrigues 2014]
- 0.51 s-1 for dihydroxyacetone (mutant enzyme T112A, at pH 7.5 and 37°C); Homo sapiens [Rodrigues 2014]
- 0.66 s-1 for ATP (mutant enzyme S446A, with D-glyceraldehyde as cosubstrate, at pH 7.5 and 37°C); Homo sapiens [Rodrigues 2014]
- 0.74 s-1 for D-glyceraldehyde (mutant enzyme S446A, at pH 7.5 and 37°C); Homo sapiens [Rodrigues 2014]
- 1.7 s-1 for ATP (mutant enzyme K204A, with D-glyceraldehyde as cosubstrate, at pH 7.5 and 37°C); Homo sapiens [Rodrigues 2014]
- 2.09 s-1 for D-glyceraldehyde (mutant enzyme K204A, at pH 7.5 and 37°C); Homo sapiens [Rodrigues 2014]
- 2.1 s-1 for ATP (mutant enzyme C404A, with D-glyceraldehyde as cosubstrate,at pH 7.5 and 37°C); Homo sapiens [Rodrigues 2014]
- 2.17 s-1 for ATP (mutant enzyme C404A, with dihydroxyacetone as cosubstrate, at pH 7.5 and 37°C); Homo sapiens [Rodrigues 2014]
- 2.26 s-1 for dihydroxyacetone (mutant enzyme C404A, at pH 7.5 and 37°C); Homo sapiens [Rodrigues 2014]
- 2.27 s-1 for D-glyceraldehyde (mutant enzyme C404A, at pH 7.5 and 37°C); Homo sapiens [Rodrigues 2014]
- 2.34 s-1 for ATP (mutant enzyme K204A, with dihydroxyacetone as cosubstrate, at pH 7.5 and 37°C); Homo sapiens [Rodrigues 2014]
- 2.79 s-1 for dihydroxyacetone (mutant enzyme K204A, at pH 7.5 and 37°C); Homo sapiens [Rodrigues 2014]
- 3.94 s-1 for ATP (wild type enzyme, with D-glyceraldehyde as cosubstrate, at pH 7.5 and 37°C); Homo sapiens [Rodrigues 2014]
- 4.59 s-1 for ATP (wild type enzyme, with dihydroxyacetone as cosubstrate, at pH 7.5 and 37°C); Homo sapiens [Rodrigues 2014]
- 4.83 s-1 for D-glyceraldehyde (wild type enzyme, at pH 7.5 and 37°C); Homo sapiens [Rodrigues 2014]
- 5 s-1 for dihydroxyacetone (wild type enzyme, at pH 7.5 and 37°C); Homo sapiens [Rodrigues 2014]

kcat/KM:
- 0.19 mM-1 s-1 for ATP (mutant enzyme T112A, with D-glyceraldehyde as cosubstrate, at pH 7.5 and 37°C); Homo sapiens [Rodrigues 2014]
- 0.64 mM-1 s-1 for ATP (mutant enzyme T112A, with dihydroxyacetone as cosubstrate, at pH 7.5 and 37°C); Homo sapiens [Rodrigues 2014]
- 1.15 mM-1 s-1 for ATP (mutant enzyme C404A, with D-glyceraldehyde as cosubstrate,at pH 7.5 and 37°C); Homo sapiens [Rodrigues 2014]
- 1.2 mM-1 s-1 for D-glyceraldehyde (mutant enzyme T112A, at pH 7.5 and 37°C); Homo sapiens [Rodrigues 2014]
- 1.9 mM-1 s-1 for ATP (mutant enzyme S446A, with D-glyceraldehyde as cosubstrate, at pH 7.5 and 37°C); Homo sapiens [Rodrigues 2014]
- 10.4 mM-1 s-1 for D-glyceraldehyde (mutant enzyme S446A, at pH 7.5 and 37°C); Homo sapiens [Rodrigues 2014]
- 10.5 mM-1 s-1 for ATP (wild type enzyme, with dihydroxyacetone as cosubstrate, at pH 7.5 and 37°C); Homo sapiens [Rodrigues 2014]
- 115 mM-1 s-1 for dihydroxyacetone (mutant enzyme K204A, at pH 7.5 and 37°C); Homo sapiens [Rodrigues 2014]
- 118 mM-1 s-1 for dihydroxyacetone (mutant enzyme C404A, at pH 7.5 and 37°C); Homo sapiens [Rodrigues 2014]
- 13.1 mM-1 s-1 for dihydroxyacetone (mutant enzyme S446A, at pH 7.5 and 37°C); Homo sapiens [Rodrigues 2014]
- 14 mM-1 s-1 for D-glyceraldehyde (mutant enzyme C404A, at pH 7.5 and 37°C); Homo sapiens [Rodrigues 2014]
- 14.2 mM-1 s-1 for D-glyceraldehyde (mutant enzyme K204A, at pH 7.5 and 37°C); Homo sapiens [Rodrigues 2014]
- 2.18 mM-1 s-1 for ATP (mutant enzyme C404A, with dihydroxyacetone as cosubstrate, at pH 7.5 and 37°C); Homo sapiens [Rodrigues 2014]
- 2.4 mM-1 s-1 for ATP (mutant enzyme K204A, with D-glyceraldehyde as cosubstrate, at pH 7.5 and 37°C); Homo sapiens [Rodrigues 2014]
- 2.6 mM-1 s-1 for ATP (mutant enzyme S446A, with dihydroxyacetone as cosubstrate, at pH 7.5 and 37°C); Homo sapiens [Rodrigues 2014]
- 27.5 mM-1 s-1 for D-glyceraldehyde (wild type enzyme, at pH 7.5 and 37°C); Homo sapiens [Rodrigues 2014]
- 321 mM-1 s-1 for dihydroxyacetone (wild type enzyme, at pH 7.5 and 37°C); Homo sapiens [Rodrigues 2014]
- 4.2 mM-1 s-1 for ATP (mutant enzyme K204A, with dihydroxyacetone as cosubstrate, at pH 7.5 and 37°C); Homo sapiens [Rodrigues 2014]
- 6.3 mM-1 s-1 for ATP (wild type enzyme, with D-glyceraldehyde as cosubstrate, at pH 7.5 and 37°C); Homo sapiens [Rodrigues 2014]
- 7.6 mM-1 s-1 for dihydroxyacetone (mutant enzyme T112A, at pH 7.5 and 37°C); Homo sapiens [Rodrigues 2014]

Specific activity:
- 0.0024 µmol/min/mg (activity in the liver of female rats fed with fructose diet containing copper-adequate); Rattus norvegicus [Werman 1995]
- 0.0034 µmol/min/mg (activity in the liver of male rats fed with fructose diet containing copper-adequate); Rattus norvegicus [Werman 1995]

Function:
- study of the flexibility of dimeric hTKFC starting with its active sites in an open conformation, molecular dynamics simulation of the structural model of hTKFC containing the kinase substrates dihydroxyacetone (DHA covalently bound to His221) and ATP. Enzyme structure homology modelling using the crystal structure of Citrobacter sp. DHA kinase. The normal-mode analysis of hTKFC models confirms the trend of K domains to approach L domains, different modes, overview; Homo sapiens [Rodrigues 2019]
- evolution (hTKFC is functionally and structurally similar to Citrobacter sp. DHA kinase); Homo sapiens [Rodrigues 2019]
- evolution (triose kinase polymorphism demarcates the routes of human migration out of Africa. A nonsynonymous TK allele (rs2260655_A) segregated during human migration out of Africa behaves as TK null for its inability to rescue fructose toxicity and increase hepatic triglyceride accumulation); Homo sapiens [Liu 2020]
- malfunction (the analyzed TKFC homozygous variants are located within the FMN lyase domain. Functional assays in yeast support the deleterious effect of these variants on protein function. Shared phenotypes between affected individuals with TKFC deficiency include cataracts and developmental delay, associated with cerebellar hypoplasia in one case. Further complications observed in two affected individuals included liver dysfunction and microcytic anemia, while one had fatal cardiomyopathy with lactic acidosis following a febrile illness. Deficiency of TKFC causes disruption of endogenous fructose metabolism leading to generation of by-products that can cause cataract. Deficiency of TKFC leads to impaired innate immunity in response to viral illness, which may explain the fatal illness observed in the most severely affected individual. Phenotypic analyses, oveerview); Homo sapiens [Wortmann 2020]
- malfunction (triose kinase deficiency causes oxidative stress and dietary fructose intolerance. In the absence of TK, fructose oxidation is accelerated through the activation of aldehyde dehydrogenase (ALDH) and serine biosynthesis, accompanied by increased oxidative stress and fructose aversion. A nonsynonymous TK allele (rs2260655_A) segregated behaves as TK null for its inability to rescue fructose toxicity and increase hepatic triglyceride accumulation); Homo sapiens [Liu 2020]
- malfunction (triose kinase deficiency causes oxidative stress and dietary fructose intolerance. In the absence of TK, fructose oxidation is accelerated through the activation of aldehyde dehydrogenase (ALDH) and serine biosynthesis, accompanied by increased oxidative stress and fructose aversion. A nonsynonymous TK allele (rs2260655_A) segregated behaves as TK null for its inability to rescue fructose toxicity and increase hepatic triglyceride accumulation. Deletion of Tk nearly doubles the rate of fructose oxidation, but not the rate of lactate secretion providing an initial indication that TK deficiency may differentially modulate fructose metabolism downstream of glyceraldehyde. Enzyme TK deficiency sensitizes cells to fructose toxicity. TK-deficient mice develop fructose avoidance. TK deficiency reduces hepatic triglyceride accumulation); Mus musculus [Liu 2020]
- metabolism (the dual association of fructose with metabolic syndrome and intolerance is controlled by triose kinase (TK) through the metabolic bifurcation of fructose toward oxidative versus lipogenic routes. Fructose is catabolized at a much higher rate than glucose, and triose kinase (TK) couples fructolysis with lipogenesis metabolically and transcriptionally. Triose kinase controls the fate of fructose metabolism glyceraldehyde (GA) represents the only branch point in fructose metabolism); Homo sapiens, Mus musculus [Liu 2020]
- physiological function (TKFC encodes a bifunctional protein that has been annotated as a homodimeric triokinase and FMN cyclase. Triokinase is a component of the fructose metabolism pathway. Role of TKFC in regulating innate antiviral immunity through suppression of MDA5); Homo sapiens [Wortmann 2020]
- physiological function (human triokinase/flavin mononucleotide (FMN) cyclase (hTKFC) is a bifunctional enzyme which catalyzes the adenosine triphosphate (ATP)-dependent phosphorylation of D-glyceraldehyde (GA) and dihydroxyacetone (DHA), and also the Mn2+-dependent splitting of flavin adenine dinucleotide (FAD) by an internal cyclizing reaction that forms adenosine monophosphate (AMP) and riboflavin 4',5'-phosphate or cyclic FMN); Homo sapiens [Rodrigues 2019]
- physiological function (triose kinase (TK) constrains fructose oxidation in favor of lipogenic metabolism. Hyperglycemia activates fructolysis through TK to stimulate hepatic lipogenesis. The dual association of fructose with metabolic syndrome and intolerance is controlled by triose kinase (TK) through the metabolic bifurcation of fructose toward oxidative versus lipogenic routes. TK is also required by the endogenous fructolysis pathway to drive lipogenesis and hepatic triglyceride accumulation under high-fat diet and leptin-deficient conditions); Homo sapiens, Mus musculus [Liu 2020]

Source tissue:
- enzyme TKFC is widely expressed with highest expression noted in the liver and small intestine; Homo sapiens [Wortmann 2020]
- cerebellum; Homo sapiens [Wortmann 2020]
- hepatocyte (primary); Mus musculus [Liu 2020]
- liver; Cavia porcellus, Rattus norvegicus, Homo sapiens, Mus musculus [Hers 1953, Sillero 1969, Frandsen 1971, Werman 1995, Coyle 2003, Wortmann 2020, Liu 2020]
- liver (in young caloric restricted mice the triokinase activity is unchanged compared with control mice. In old caloric restricted mice the triokinase activity is increased about 16% compared to the control group. Comparison between young and old caloric restricted mice, the old have a significantly increased triokinase activity in hepatic tissue (enzyme assay is perfomed at 25°C).); Mus musculus [Hagopian 2005]
- small intestine; Homo sapiens [Wortmann 2020]

Variants:
- analysis of bi-allelic TKFC variants from two families, DNA sequence determinations and analysis, and phenotypic analyses of genetic variants, detailed overview. Utility of genome sequencing and data sharing in the identification of an inborn error of metabolism; Homo sapiens [Wortmann 2020]
- construction of TK-null models to study the biological significance of the GA branch point in fructose metabolism. Deletion of TK nearly doubles the rate of fructose oxidation, but not the rate of lactate secretion. Analysis of glyceraldehyde metabolism in wild-type and TK knockout primary hepatocytes in minimal medium, overview. Enzyme TK deficiency sensitizes cells to fructose toxicity. TK-deficient mice develop fructose avoidance. Tk deficiency reduces hepatic triglyceride accumulation; Mus musculus [Liu 2020]
- construction of Tk-null models to study the biological significance of the GA branch point in fructose metabolism, overview; Homo sapiens [Liu 2020]
- C404A (the mutant shows reduced activity compared to the wild type enzyme); Homo sapiens [Rodrigues 2014]
- G445S (naturally occuring mutation and site-directed mutagenesis, almost inactive mutant); Homo sapiens [Wortmann 2020]
- H221A (inactive); Homo sapiens [Rodrigues 2014]
- K204A (the mutant shows reduced activity compared to the wild type enzyme); Homo sapiens [Rodrigues 2014]
- R543I (naturally occuring mutation and site-directed mutagenesis, almost inactive mutant); Homo sapiens [Wortmann 2020]
- S446A (the mutant shows reduced activity compared to the wild type enzyme); Homo sapiens [Rodrigues 2014]
- T112A (the mutant shows reduced activity compared to the wild type enzyme); Homo sapiens [Rodrigues 2014]

Subunits:
- dimer; Homo sapiens [Rodrigues 2019]
- homodimer; Homo sapiens [Rodrigues 2014, Wortmann 2020]

pH optimum:
- 7 (assay at); Rattus norvegicus [Sillero 1969]

Cloning:
- gene TKFC, DNA and amino acid sequence determination and analysis, genotyping, sequence comparisons, recombinant expression of human TKFC mutant variants in Saccharomyces cerevisiae cells, recombinant expression of wild-type and mutant enzymes in Escherichia coli; Homo sapiens [Wortmann 2020]

Purification:
- partially purified; Rattus norvegicus [Frandsen 1971]
- recombinant wild-type and mutant enzymes from Escherichia coli; Homo sapiens [Wortmann 2020]

Names used:
- dAK; Homo sapiens [Rodrigues 2014]
- dAK (the gene encodes triokinase and FMN cyclase); Homo sapiens [Rodrigues 2014]
- hTKFC; Homo sapiens [Rodrigues 2019]
- TKFC; Homo sapiens, Mus musculus [Rodrigues 2014, Wortmann 2020, Liu 2020, Rodrigues 2019]
- triokinase/FMN cyclase; Homo sapiens [Wortmann 2020]
- triose kinase; Homo sapiens, Mus musculus [Liu 2020]

References:
[Hers 1953] Hers, H.G.; Kusaka, T. Le metabolisme du fructose-1-phosphate dans le foie (1953), Biochim. Biophys. Acta, 11, 427-437.
[Sillero 1969] Sillero, M.A.G.; Sols, A. Enzymes involved in fructose metabolism in lir and the glyceraldehyde metabolic crossroads (1969), Eur. J. Biochem., 10, 345-350.
[Frandsen 1971] Frandsen, E.K.; Grunnet, N. Kinetic properties of triokinase from rat liver (1971), Eur. J. Biochem., 23, 588-592.
[Werman 1995] Werman, M.J.; Bhathena, S.J. Fructose metabolizing enzymes in the rat liver and metabolic parameters: Interactions between dietary copper, type of carbohydrates, and gender (1995), J. Nutr. Biochem., 6, 373-379.
[Coyle 2003] Coyle, P.; Tichelman, E.; Pauw, R.; Philcox, J.; Rofe, A. Zinc inhibition of hepatic fructose metabolism in rats (2003), Biol. Trace Elem. Res., 92, 41-54.
[Hagopian 2005] Hagopian, K.; Ramsey, J.J.; Weindruch, R. Fructose metabolizing enzymes from mouse liver: influence of age and caloric restriction (2005), Biochim. Biophys. Acta, 1721, 37-43.
[Rodrigues 2014] Rodrigues, J.R.; Couto, A.; Cabezas, A.; Pinto, R.M.; Ribeiro, J.M.; Canales, J.; Costas, M.J.; Cameselle, J.C. Bifunctional homodimeric triokinase/FMN cyclase: contribution of protein domains to the activities of the human enzyme and molecular dynamics simulation of domain movements (2014), J. Biol. Chem., 289, 10620-10636.
[Wortmann 2020] Wortmann, S.; Meunier, B.; Mestek-Boukhibar, L.; van den Broek, F.; Maldonado, E.; Clement, E.; Weghuber, D.; Spenger, J.; Jaros, Z.; Taha, F.; Yue, W.; Heales, S.; Davison, J.; Mayr, J.; Rahman, S. Bi-allelic variants in TKFC encoding triokinase/FMN cyclase are associated with cataracts and multisystem disease (2020), Am. J. Hum. Genet., 106, 256-263 .
[Liu 2020] Liu, L.; Li, T.; Liao, Y.; Wang, Y.; Gao, Y.; Hu, H.; Huang, H.; Wu, F.; Chen, Y.G.; Xu, S.; Fu, S. Triose kinase controls the lipogenic potential of fructose and dietary tolerance (2020), Cell Metab., 32, 1-14 .
[Rodrigues 2019] Rodrigues, J.R.; Cameselle, J.C.; Cabezas, A.; Ribeiro, J.M. Closure of the human TKFC active site comparison of the apoenzyme and the complexes formed with either triokinase or FMN cyclase substrates (2019), Int. J. Mol. Sci., 20, 1099 .